Candidate Homo sapiens genes, from OCR of the figure and alias matching: AIR, PC, GAPDH, RPE

Caption: Phosphorylation of proteins involved inphotosynthetic carbon assimilation changes significantly during de-etiolationThis figure was modified from figures by Majeran et al. and Wingler et al. . Proteins written in blue belong to the C4 pathway, and proteins written in green belong to the Calvin cycle. The green and red circles separately indicate the quantified and phosphorylated proteins that function in photosynthetic carbon assimilation of the C4 plants. The number of circles for each component indicates the number of homologs identified in this study. A green circle with an upward or downward triangle indicates that the abundance of the protein was significantly upregulated or downregulated during de-etiolation; a red circle with an upward or downward triangle indicates that the NPL of the protein was significantly upregulated or downregulated during de-etiolation. CA, carbonic anhydrase; PEPC, phosphoenolpyruvate carboxylase; AspAT, aspartate aminotransferase; DIT, dicarboxylate transporter; NADP-MDH, malate dehydrogenase [NADP]; NADP-ME, NADP-dependent malic enzyme; MEP, envelope protein; PPT, phosphoenolpyruvate/phosphate translocator; PGK, phosphoglycerate kinase; TPI, triosephosphate isomerase; FBA, fructose-bisphosphate aldolase; FBP, fructose-1,6-bisphosphatase; TKL, transketolase; SBPase, seduheptulose bisphosphatase; RPI, ribose-5-phosphate isomerase; RPE, ribulose-phosphate 3-epimerase; PRK, phosphoribulokinase; OAA, oxaloacetic acid; PEP, phosphoenolpyruvate; Asp, aspartate; RuBP, ribulose 1,5-bisphosphate; Ru5P, ribulose 5-P; R5P, ribose 5-P; S7P, sedoheptulose 7-P; S1,7BP, sedoheptulose 1,7-bisphosphate; E4P, erythrose 4-P; F6P, fructose 6-P; FBP, fructose bisphosphate; DHAP, dihydroxyacetone phosphate; GAP, glyceraldehyde 3-phosphate; 1,3BPG, 1,3 biphosphoglycerate; 3PGA, 3-phosphoglycerate.
Paper: Large-scale Proteomic and Phosphoproteomic Analyses of Maize Seedling Leaves During De-etiolation. Zhi-Fang Gao, et al. Genomics Proteomics Bioinformatics. 2020 Aug;18(4):397-414. PMC8242269, F10
Pathway figure: Large-scale Proteomic and Phosphoproteomic Analyses of Maize Seedling Leaves During De-etiolation
